Starch and sucrose metabolism in Chlamydomonas reinhardtii
Subsystem of iRC1080, a genome-scale metabolic model of Chlamydomonas reinhardtii. It holds 14 reactions and 15 genes.

- ATP + Beta-D-fructose -> ADP + Beta-D-Fructose 6-phosphate + H+ in the chloroplast. ATP:D-fructose 6-phosphotransferase, chloroplast (EC 2.7.1.1, 2.7.1.4), encoded by CRv4_Au5_s1_g1623_t1 or CRv4_Au5_s13_g4299_t1 or CRv4_Au5_s2_g9153_t1. KEGG R03920; MetaNetX MNXR95167.
- Alpha-D-glucose 6 phosphate + UDPglucose -> H+ + Alpha,alpha'-Trehalose 6-phosphate + UDP in the nucleus. UDPglucose:D-glucose-6-phosphate 1-alpha-D-glucosyltransferase, nucleus (EC 2.4.1.15), encoded by CRv4_Au5_s13_g5046_t1 or CRv4_Au5_s16_g6776_t1. KEGG R02737, R06226; MetaNetX MNXR143433.
- H2O + 2 NAD+ + UDPglucose -> 3 H+ + 2 NADH + UDP-D-glucuronate in the cytosol. UDPglucose 6-dehydrogenase (EC 1.1.1.22), encoded by CRv4_Au5_s7_g14575_t1. Rhea 23598, 23599; KEGG R00286; MetaNetX MNXR141783.
- H+ + UDP-D-glucuronate -> CO2 + UDP-D-xylose in the cytosol. UDP-D-glucuronate decarboxylase (EC 4.1.1.35), encoded by CRv4_Au5_s3_g10538_t1. Rhea 23916, 23919; KEGG R01384; MetaNetX MNXR105068.
- UDP-D-glucuronate <-> UDPgalacturonate in the cytosol. UDP-glucuronate 4-epimerase (EC 5.1.3.6), encoded by CRv4_Au5_s13_g4975_t1. Rhea 11405, 11404; KEGG R01385; MetaNetX MNXR105084.
- H2O + Trehalose -> 2 Alpha-D-glucose in the cytosol. Alpha,alpha-trehalase (glc-A) (EC 3.2.1.20, 3.2.1.28), encoded by CRv4_Au5_s3_g11055_t1. MetaNetX MNXR95162.
- H2O + Trehalose -> 2 D-Glucose in the cytosol. Alpha,alpha-trehalase (glc-B) (EC 3.2.1.28), encoded by CRv4_Au5_s3_g11055_t1. MetaNetX MNXR142620.
- ATP + Beta-D-fructose -> ADP + Beta-D-Fructose 6-phosphate + H+ in the cytosol. ATP:D-fructose 6-phosphotransferase (EC 2.7.1.1, 2.7.1.4), encoded by CRv4_Au5_s1_g1623_t1 or CRv4_Au5_s13_g4299_t1 or CRv4_Au5_s2_g9153_t1. KEGG R03920; MetaNetX MNXR95167.
- Beta-D-Fructose 6-phosphate + UDPglucose -> H+ + Sucrose 6-phosphate + UDP in the cytosol. UDP-glucose:D-fructose-6-phosphate 2-alpha-D-glucosyltransferase (EC 2.4.1.14), encoded by CRv4_Au5_s12_g3546_t1. Rhea 22174, 22172; MetaNetX MNXR143398.
- H2O + Sucrose 6-phosphate -> Beta-D-fructose + Alpha-D-glucose 6 phosphate in the cytosol. Beta-fructofuranosidase (EC 3.2.1.26), encoded by CRv4_Au5_s12_g2840_t1. KEGG R06102; MetaNetX MNXR96240.
- Alpha-D-glucose 6 phosphate + UDPglucose -> H+ + Alpha,alpha'-Trehalose 6-phosphate + UDP in the cytosol. UDPglucose:D-glucose-6-phosphate 1-alpha-D-glucosyltransferase (EC 2.4.1.15), encoded by CRv4_Au5_s13_g5046_t1 or CRv4_Au5_s16_g6776_t1. KEGG R02737, R06226; MetaNetX MNXR143433.
- H2O + Alpha,alpha'-Trehalose 6-phosphate -> Phosphate + Trehalose in the cytosol. Trehalose-phosphatase (EC 3.1.3.12), encoded by CRv4_Au5_s12_g3028_t1 or CRv4_Au5_s13_g5046_t1. Rhea 23420, 23423; KEGG R02778, R06228; MetaNetX MNXR104926.
- H2O + Sucrose 6-phosphate -> Phosphate + Sucrose in the cytosol. Sucrose-phosphate phosphatase (EC 3.1.3.24), encoded by CRv4_Au5_s6_g13068_t1. Rhea 19289, 19292; KEGG R06211, R00805; MetaNetX MNXR104499.
- H2O + Sucrose -> Alpha-D-glucose + Beta-D-fructose in the cytosol. Sucrose alpha-glucohydrolase (EC 3.2.1.20, 3.2.1.26, 3.2.1.48), encoded by CRv4_Au5_s12_g2840_t1 or CRv4_Au5_s3_g11038_t1 or CRv4_Au5_s9_g15783_t1. Rhea 33796, 33797; KEGG R06088, R00802; MetaNetX MNXR104242.